Organism: Ralstonia
Source: RegPrecise 3
Regulator type: Transcription factor
Regulation mode: repressor
Genomes: Cupriavidus taiwanensis (6 genes); Ralstonia metallidurans CH34 (6 genes); Ralstonia solanacearum GMI1000 (6 genes); Ralstonia eutropha H16 (6 genes); Ralstonia pickettii 12J (6 genes)
Most common sites: GAATGAAAACGTTTTCATTT, CAATGAAAACGTTTTCATCG, CGATGTAAACGTTTACAAGC, CAATGAAAACGTTTTCATCC, GCATGTAAACGTTTACACCT

Regulated gene orthologs, most conserved first:
- RSc1790 (Predicted sugar utilization transcriptional regulator, LacI family): 5 of 5 genomes (RALTA_A1435, Rmet_4839, RS04189, H16_B1599, Rpic_1419)
- RSc1791 (Predicted sugar ABC transporter, substrate-binding protein): 5 of 5 genomes (RALTA_A1434, Rmet_4840, RS04190, H16_B1600, Rpic_1418)
- RSc1792 (Predicted sugar ABC transporter, permease protein 1): 5 of 5 genomes (RALTA_A1433, Rmet_4841, RS04191, H16_B1601, Rpic_1417)
- RSc1793 (Predicted sugar ABC transporter, permease protein 2): 5 of 5 genomes (RALTA_A1432, Rmet_4842, RS04192, H16_B1602, Rpic_1416)
- RSc1794 (Predicted sugar ABC transporter, ATP-binding protein): 5 of 5 genomes (RALTA_A1431, Rmet_4843, RS04193, H16_B1603, Rpic_1415)
- RSc1795 (3',5'-cyclic-nucleotide phosphodiesterase (EC 3.1.4.17)): 5 of 5 genomes (RALTA_A1430, Rmet_4844, RS04195, H16_B1604, Rpic_1414)

Regulog: RSc1790 - Ralstonia
Biological process: Sugar utilization
Regulator family: LacI
